Pathway: thiamine diphosphate biosynthesis
Organism: Limosilactobacillus reuteri subsp. reuteri (strain JCM 1112) (Lactobacillus reuteri)

Class: Cofactor biosynthesis

Member: Probable tRNA sulfurtransferase, gene thiI (LAR_0489), UniProt B2G6C3, EC 2.8.1.4
  [ThiI sulfur-carrier protein]-S-sulfanyl-L-cysteine + a uridine in tRNA + 2 reduced [2Fe-2S]-[ferredoxin] + ATP + H(+) = [ThiI sulfur-carrier protein]-L-cysteine + a 4-thiouridine in tRNA + 2 oxidized [2Fe-2S]-[ferredoxin] + AMP + diphosphate [RHEA:24176]
  [ThiS sulfur-carrier protein]-C-terminal Gly-Gly-AMP + S-sulfanyl-L-cysteinyl-[cysteine desulfurase] + AH2 = [ThiS sulfur-carrier protein]-C-terminal-Gly-aminoethanethioate + L-cysteinyl-[cysteine desulfurase] + A + AMP + 2 H(+) [RHEA:43340]
  Location: Cytoplasm
  Function: Catalyzes the ATP-dependent transfer of a sulfur to tRNA to produce 4-thiouridine in position 8 of tRNAs, which functions as a near-UV photosensor. Also catalyzes the transfer of sulfur to the sulfur carrier protein ThiS, forming ThiS-thiocarboxylate. This is a step in the synthesis of thiazole, in the thiamine biosynthesis pathway. The sulfur is donated as persulfide by IscS.
  Evidence for the pathway: by sequence model

Sub-pathway: 4-methyl-5-(2-phosphoethyl)-thiazole from 5-(2-hydroxyethyl)-4-methylthiazole
Step 1 of 1: Hydroxyethylthiazole kinase, gene thiM (LAR_0968), UniProt B2G7Q2, EC 2.7.1.50
  5-(2-hydroxyethyl)-4-methylthiazole + ATP = 4-methyl-5-(2-phosphooxyethyl)-thiazole + ADP + H(+) [RHEA:24212]
  Cofactors: Mg(2+)
  Function: Catalyzes the phosphorylation of the hydroxyl group of 4-methyl-5-beta-hydroxyethylthiazole (THZ).
  Evidence for the pathway: by sequence model

Sub-pathway: thiamine phosphate from 4-amino-2-methyl-5-diphosphomethylpyrimidine and 4-methyl-5-(2-phosphoethyl)-thiazole
Step 1 of 1: Thiamine-phosphate synthase, gene thiE (LAR_0970), UniProt B2G7Q4, EC 2.5.1.3
  2-[(2R,5Z)-2-carboxy-4-methylthiazol-5(2H)-ylidene]ethyl phosphate + 4-amino-2-methyl-5-(diphosphooxymethyl)pyrimidine + 2 H(+) = thiamine phosphate + CO2 + diphosphate [RHEA:47844]
  2-(2-carboxy-4-methylthiazol-5-yl)ethyl phosphate + 4-amino-2-methyl-5-(diphosphooxymethyl)pyrimidine + 2 H(+) = thiamine phosphate + CO2 + diphosphate [RHEA:47848]
  4-methyl-5-(2-phosphooxyethyl)-thiazole + 4-amino-2-methyl-5-(diphosphooxymethyl)pyrimidine + H(+) = thiamine phosphate + diphosphate [RHEA:22328]
  Cofactors: Mg(2+)
  Evidence for the pathway: by sequence model
